MNXR117526: xyloglucan XXLG oligosaccharide beta-galactosidase

Reaction: D-galactose + XXXG xyloglucan oligosaccharide = XXLG xyloglucan oligosaccharide + H2O
Mass and charge balanced.
EC numbers: 3.2.1.23 (beta-galactosidase)

The same reaction in each source database:
- MetaCyc RXN-12398 (xyloglucan XXLG oligosaccharide beta-galactosidase): XXLG xyloglucan oligosaccharide + H2O => XXXG xyloglucan oligosaccharide + D-galactopyranose
- ModelSEED rxn45200 (xyloglucan XXLG oligosaccharide beta-galactosidase): H2O + XXLG xyloglucan oligosaccharide = Galactose + XXXG xyloglucan oligosaccharide
